Organism: Homo sapiens
Location: Cell membrane
General function: Involved in ARF guanyl-nucleotide exchange factor activity
Specific function: Guanine nucleotide exchange factor for ARF6-like protein. Involved in membrane recycling
Domains: PH (PF00169), Sec7 (PF01369)

## Associated metabolites
Guanosine triphosphate; Guanosine diphosphate; Guanosine monophosphate

## Gene Ontology
Component: cell part; intracellular
Function: enzyme regulator activity; nucleoside-triphosphatase regulator activity; gtpase regulator activity; small gtpase regulator activity; arf guanyl-nucleotide exchange factor activity
Process: regulation of ras protein signal transduction; regulation of small gtpase mediated signal transduction; regulation of signal transduction; regulation of cell communication; regulation of arf protein signal transduction; regulation of cellular process; regulation of biological process; biological regulation

## References
PMID 14702039, PMID 15815621, PMID 15489334, PMID 19690332, PMID 19369195, PMID 12082148

Protein: PH and SEC7 domain-containing protein 4 (gene PSD4, UniProt Q8NDX1, HMDBP11459, locus 2q13); also called Exchange factor for ADP-ribosylation factor guanine nucleotide factor 6B, Pleckstrin homology and SEC7 domain-containing protein 4, Telomeric of interleukin-1 cluster protein